Fosinopril
organism not stated, Comparative Toxicogenomics Database, MeSH D017328

Fosinopril results in decreased activity of protein:
- ACE (PMID 17337423)
